Pathway figure: Schematic figure of the core polyamine metabolic pathway in eukaryotes
Paper: Polyamines in Ovarian Aging and Disease. Bo Kang, et al. Int J Mol Sci. 2023 Oct;24(20). PMC10607840, F1
Candidate Homo sapiens genes, from OCR of the figure and alias matching: ACAT1, MAT1A, ODC1, SLC25A21, OAZ1, ZNF423, AMD1, SAT1, SMO, SMOX

Caption: Schematic figure of the core polyamine metabolic pathway in eukaryotes. Met: methionine. MAT: S-adenosylmethionine synthase. SAM: S-adenosylmethionine. SAMDC: S-adenosylmethionine decarboxylase. dcSAM: decarboxylated S-adenosylmethionine. SPDS: spermidine synthase. SPMS: spermine synthase. SMO: spermine oxidase. OAZ: ornithine decarboxylase antizyme. ODC: ornithine decarboxylase. APAO: acetylpolyamine oxidase. AcSpd: acetylspermidine. SSAT: spermidine/spermine N1-acetyltransferase. AcSpm: acetylspermine.
